Relations of Homo sapiens RBM27 in Comparative Toxicogenomics Database, through Pathway Commons
This database curates links between chemicals and genes. Its gene-to-gene pairs are inferred by rule, often only because both genes are linked to the same chemical, so the cited papers may not show a direct effect.

RBM27 has its state changed by AQP7 [PMID 11972053, 32406909]; AQP9 [PMID 11972053, 19341753, 32406909]; AS3MT [PMID 28537708, 32406909]; CTSL [PMID 23968587, 32406909]; GSTO1 [PMID 16930657, 32406909]; OGA; PNP [PMID 12928150, 19248796, 32406909]; SLCO1B1 [PMID 16479312, 32406909].
RBM27 is affected by FR900359 [PMID 37730182]; aflatoxin M1 [PMID 30928695]; aristolochic acid A [PMID 33212167]; arsenite(3-) [PMID 32406909]; benzo[a]pyrene diol epoxide I [PMID 20382639]; copper(II) sulfate [PMID 19549813]; enzyme inhibitor [PMID 23301498]; methotrexate [PMID 24449571]; methylmercury chloride [PMID 28001369]; ribonucleotide; valproic acid [PMID 23179753].
RBM27 is in a complex with G3BP1.